Pathway: tetrahydrofolate interconversion
Organism: Lactobacillus gasseri (strain ATCC 33323 / DSM 20243 / BCRC 14619 / CIP 102991 / JCM 1131 / KCTC 3163 / NCIMB 11718 / NCTC 13722 / AM63)

Class: One-carbon metabolism

Member: Formate--tetrahydrofolate ligase, gene fhs (LGAS_1016), UniProt Q043I0, EC 6.3.4.3
  (6S)-5,6,7,8-tetrahydrofolate + formate + ATP = (6R)-10-formyltetrahydrofolate + ADP + phosphate [RHEA:20221]
  Evidence for the pathway: by sequence model
Member: Bifunctional protein FolD, gene folD (LGAS_0751), UniProt Q044I0, EC 1.5.1.5, 3.5.4.9
  (6R)-5,10-methylene-5,6,7,8-tetrahydrofolate + NADP(+) = (6R)-5,10-methenyltetrahydrofolate + NADPH [RHEA:22812]
  (6R)-5,10-methenyltetrahydrofolate + H2O = (6R)-10-formyltetrahydrofolate + H(+) [RHEA:23700]
  Function: Catalyzes the oxidation of 5,10-methylenetetrahydrofolate to 5,10-methenyltetrahydrofolate and then the hydrolysis of 5,10-methenyltetrahydrofolate to 10-formyltetrahydrofolate.
  Evidence for the pathway: by sequence model
Member: Serine hydroxymethyltransferase, gene glyA (LGAS_0256), UniProt Q046F8, EC 2.1.2.1
  (6R)-5,10-methylene-5,6,7,8-tetrahydrofolate + glycine + H2O = (6S)-5,6,7,8-tetrahydrofolate + L-serine [RHEA:15481]
  Cofactors: pyridoxal 5'-phosphate
  Location: Cytoplasm
  Evidence for the pathway: by sequence model
